A mathematical model (Encephalitozoon cuniculi)

104. R05041: Bathorhodopsin [cytosol] <=> Lumirhodopsin [cytosol]
   rate = dummy
   with dummy = 1 time
   KEGG R05041
105. R00959: D-Glucose 1-phosphate [cytosol] <=> alpha-D-Glucose 6-phosphate [cytosol]
   rate = dummy
   with dummy = 1 time
   KEGG R00959
106. R05824: 4,21-Dehydrocorynantheine aldehyde [cytosol] <=> H+ [cytosol] + 4,21-Dehydrogeissoschizine [cytosol]
   rate = dummy
   with dummy = 1 time
   KEGG R05824
107. R01139: dATP [cytosol] + D-Glucose [cytosol] <=> D-Glucose 6-phosphate [cytosol] + dADP [cytosol]
   rate = dummy
   with dummy = 1 time
   KEGG R01139
108. R01138: dATP [cytosol] + Pyruvate [cytosol] <=> dADP [cytosol] + Phosphoenolpyruvate [cytosol]
   rate = dummy
   with dummy = 1 time
   KEGG R01138
109. R01786: alpha-D-Glucose [cytosol] + ATP [cytosol] <=> alpha-D-Glucose 6-phosphate [cytosol] + ADP [cytosol]
   rate = dummy
   with dummy = 1 time
   KEGG R01786
110. R01030: sn-glycero-3-Phosphocholine [cytosol] + H2O [cytosol] <=> Choline [cytosol] + sn-Glycerol 3-phosphate [cytosol] + 2 H+ [cytosol]
   rate = dummy
   with dummy = 1 time
   KEGG R01030
111. R04336: L-2-Amino-6-oxoheptanedioate [cytosol] + 2 H+ [cytosol] <=> 2,3,4,5-Tetrahydrodipicolinate [cytosol] + H2O [cytosol]
   rate = dummy
   with dummy = 1 time
   KEGG R04336
112. R03458: 5-Amino-6-(5'-phosphoribitylamino)uracil [cytosol] + NADP+ [cytosol] <=> NADPH [cytosol] + 5-Amino-6-(5'-phosphoribosylamino)uracil [cytosol]
   rate = dummy
   with dummy = 1 time
   KEGG R03458
113. R03459: 2,5-Diamino-6-(5'-phosphoribosylamino)-4-pyrimidineone [cytosol] + H2O [cytosol] + H+ [cytosol] <=> 5-Amino-6-(5'-phosphoribosylamino)uracil [cytosol] + NH3 [cytosol]
   rate = dummy
   with dummy = 1 time
   KEGG R03459
114. R02239: Phosphatidate [cytosol] + H2O [cytosol] <=> 1,2-Diacyl-sn-glycerol [cytosol] + Orthophosphate [cytosol] + 2 H+ [cytosol]
   rate = dummy
   with dummy = 1 time
   KEGG R02239
115. R03321: beta-D-Glucose 6-phosphate [cytosol] <=> beta-D-Fructose 6-phosphate [cytosol]
   rate = dummy
   with dummy = 1 time
   KEGG R03321
116. R08825: Betalamic acid [cytosol] + L-Tyrosine [cytosol] + 2 H+ [cytosol] <=> Portulacaxanthin II [cytosol] + H2O [cytosol]
   rate = dummy
   with dummy = 1 time
   KEGG R08825
117. R00927: Acetyl-CoA [cytosol] + Propanoyl-CoA [cytosol] <=> CoA [cytosol] + 2-Methylacetoacetyl-CoA [cytosol]
   rate = dummy
   with dummy = 1 time
   KEGG R00927
118. R00926: CoA [cytosol] + Propionyladenylate [cytosol] <=> Propanoyl-CoA [cytosol] + AMP [cytosol]
   rate = dummy
   with dummy = 1 time
   KEGG R00926
119. R00925: CoA [cytosol] + ATP [cytosol] + Propanoate [cytosol] <=> Diphosphate [cytosol] + AMP [cytosol] + Propanoyl-CoA [cytosol]
   rate = dummy
   with dummy = 1 time
   KEGG R00925
120. R02236: NADP+ [cytosol] + Dihydrofolate [cytosol] <=> NADPH [cytosol] + Folate [cytosol]
   rate = dummy
   with dummy = 1 time
   KEGG R02236
121. R08619: Acetyl-CoA [cytosol] + H2O [cytosol] + 4-Methylthio-2-oxobutanoic acid [cytosol] <=> CoA [cytosol] + 2-(2'-Methylthio)ethylmalic acid [cytosol] + 2 H+ [cytosol]
   rate = dummy
   with dummy = 1 time
   KEGG R08619
122. R01258: H+ [cytosol] + L-Amino acid [cytosol] + NAD+ [cytosol] + H2O [cytosol] <=> NH3 [cytosol] + NADH [cytosol] + 2-Oxo acid [cytosol]
   rate = dummy
   with dummy = 1 time
   KEGG R01258
123. R06527: Phytosphingosine [cytosol] + C26-CoA [cytosol] <=> CoA [cytosol] + Phytoceramide [cytosol]
   rate = dummy
   with dummy = 1 time
   KEGG R06527
124. R01855: dGTP [cytosol] + H2O [cytosol] <=> Diphosphate [cytosol] + dGMP [cytosol] + 2 H+ [cytosol]
   rate = dummy
   with dummy = 1 time
   KEGG R01855
125. R01857: ATP [cytosol] + dGDP [cytosol] <=> ADP [cytosol] + dGTP [cytosol]
   rate = dummy
   with dummy = 1 time
   KEGG R01857
126. R00509: Adenylyl sulfate [cytosol] + ATP [cytosol] <=> 3'-Phosphoadenylyl sulfate [cytosol] + ADP [cytosol]
   rate = dummy
   with dummy = 1 time
   KEGG R00509
127. R02778: alpha,alpha'-Trehalose 6-phosphate [cytosol] + H2O [cytosol] <=> alpha,alpha-Trehalose [cytosol] + Orthophosphate [cytosol] + 2 H+ [cytosol]
   rate = dummy
   with dummy = 1 time
   KEGG R02778
128. R02670: 2 3-Hydroxyanthranilate [cytosol] + 4 Oxygen [cytosol] <=> 2 H2O2 [cytosol] + Cinnavalininate [cytosol] + 2 O2.- [cytosol]
   rate = dummy
   with dummy = 1 time
   KEGG R02670
129. R01858: dGTP [cytosol] + Pyruvate [cytosol] <=> dGDP [cytosol] + Phosphoenolpyruvate [cytosol]
   rate = dummy
   with dummy = 1 time
   KEGG R01858
130. R08763: 2 6-Iminocyclohexa-2,4-dienone [cytosol] <=> Isophenoxazine [cytosol]
   rate = dummy
   with dummy = 1 time
   KEGG R08763
131. R07009: 1R,2S)-Naphthalene 1,2-oxide [cytosol] <=> alpha-Naphthol [cytosol]
   rate = dummy
   with dummy = 1 time
   KEGG R07009
132. R06522: Ceramide 1-phosphate [cytosol] + H2O [cytosol] <=> N-Acylsphingosine [cytosol] + Orthophosphate [cytosol] + 2 H+ [cytosol]
   rate = dummy
   with dummy = 1 time
   KEGG R06522
133. R01090: 2-Oxoglutarate [cytosol] + L-Leucine [cytosol] <=> 4-Methyl-2-oxopentanoate [cytosol] + L-Glutamate [cytosol]
   rate = dummy
   with dummy = 1 time
   KEGG R01090
134. R04159: 5-L-Glutamyl)-peptide [cytosol] + Amino acid [cytosol] <=> 5-L-Glutamyl amino acid [cytosol] + Peptide [cytosol]
   rate = dummy
   with dummy = 1 time
   KEGG R04159
135. R07180: 2 H+ [cytosol] + 2 Thiol-containing reductant [cytosol] + ROOH [cytosol] <=> Alcohol [cytosol] + Oxidized thiol-containing reductant [cytosol] + H2O [cytosol]
   rate = dummy
   with dummy = 1 time
   KEGG R07180
136. R07184: 2-Oxoglutarate [cytosol] + Oxygen [cytosol] + Gibberellin A44 [cytosol] <=> CO2 [cytosol] + H+ [cytosol] + Succinate [cytosol] + Gibberellin A19 [cytosol]
   rate = dummy
   with dummy = 1 time
   KEGG R07184
137. R03186: 2 Monodehydroascorbate [cytosol] + 2 H+ [cytosol] <=> Ascorbate [cytosol] + Dehydroascorbate [cytosol]
   rate = dummy
   with dummy = 1 time
   KEGG R03186
138. R03971: L-Glutamate [cytosol] + beta-Aminopropionitrile [cytosol] + 2 H+ [cytosol] <=> gamma-Glutamyl-beta-aminopropiononitrile [cytosol] + H2O [cytosol]
   rate = dummy
   with dummy = 1 time
   KEGG R03971
139. R03970: L-Glutamate [cytosol] + 3-Cyano-L-alanine [cytosol] + 2 H+ [cytosol] <=> H2O [cytosol] + gamma-Glutamyl-beta-cyanoalanine [cytosol]
   rate = dummy
   with dummy = 1 time
   KEGG R03970
140. R02591: sn-glycero-3-Phosphocholine [cytosol] + H2O [cytosol] <=> Choline phosphate [cytosol] + Glycerol [cytosol] + 2 H+ [cytosol]
   rate = dummy
   with dummy = 1 time
   KEGG R02591
141. R00430: Pyruvate [cytosol] + GTP [cytosol] <=> Phosphoenolpyruvate [cytosol] + GDP [cytosol]
   rate = dummy
   with dummy = 1 time
   KEGG R00430
142. R00434: GTP [cytosol] <=> 3',5'-Cyclic GMP [cytosol] + Diphosphate [cytosol]
   rate = dummy
   with dummy = 1 time
   KEGG R00434
143. R00436: ATP [cytosol] + RNA [cytosol] <=> RNA(circular) [cytosol] + Diphosphate [cytosol] + AMP [cytosol]
   rate = dummy
   with dummy = 1 time
   KEGG R00436
144. R09036: 1-Acyl-sn-glycero-3-phosphoglycerol [cytosol] + Acyl-CoA [cytosol] <=> CoA [cytosol] + Phosphatidylglycerol [cytosol]
   rate = dummy
   with dummy = 1 time
   KEGG R09036
145. R08834: 2-Descarboxy-cyclo-dopa [cytosol] + Betalamic acid [cytosol] + 2 H+ [cytosol] <=> 2-Descarboxy-betanidin [cytosol] + H2O [cytosol]
   rate = dummy
   with dummy = 1 time
   KEGG R08834
146. R09034: Acyl-CoA [cytosol] + 1-Acylglycerophosphoinositol [cytosol] <=> CoA [cytosol] + 1-Phosphatidyl-D-myo-inositol [cytosol]
   rate = dummy
   with dummy = 1 time
   KEGG R09034
147. R09035: 1-Acyl-sn-glycero-3-phosphoserine [cytosol] + Acyl-CoA [cytosol] <=> CoA [cytosol] + Phosphatidylserine [cytosol]
   rate = dummy
   with dummy = 1 time
   KEGG R09035
148. R08831: Betalamic acid [cytosol] + 3-Methoxytyramine [cytosol] + 2 H+ [cytosol] <=> 3-Methoxytyramine-betaxanthin [cytosol] + H2O [cytosol]
   rate = dummy
   with dummy = 1 time
   KEGG R08831
149. R08833: Dopamine quinone [cytosol] <=> 2-Descarboxy-cyclo-dopa [cytosol]
   rate = dummy
   with dummy = 1 time
   KEGG R08833
150. R04578: 1,6,6-Trimethyl-2,7-dioxabicyclo[3.2.2]nonan-3-one [cytosol] <=> 4,5-Dihydro-5,5-dimethyl-4-(3-oxobutyl)furan-2(3H)-one [cytosol]
   rate = dummy
   with dummy = 1 time
   KEGG R04578
151. R06517: Sphinganine [cytosol] + Acyl-CoA [cytosol] <=> CoA [cytosol] + Dihydroceramide [cytosol]
   rate = dummy
   with dummy = 1 time
   KEGG R06517
152. R02585: Protein tyrosine phosphate [cytosol] + H2O [cytosol] <=> Protein tyrosine [cytosol] + Orthophosphate [cytosol] + 2 H+ [cytosol]
   rate = dummy
   with dummy = 1 time
   KEGG R02585
153. R02584: ATP [cytosol] + Protein tyrosine [cytosol] <=> Protein tyrosine phosphate [cytosol] + ADP [cytosol]
   rate = dummy
   with dummy = 1 time
   KEGG R02584
154. R00070: Oxygen [cytosol] + 2 D-Urobilinogen [cytosol] + 4 H+ [cytosol] <=> 2 D-Urobilin [cytosol] + 2 H2O [cytosol]
   rate = dummy
   with dummy = 1 time
   KEGG R00070
155. R05555: Isopentenyl diphosphate [cytosol] + trans,trans-Farnesyl diphosphate [cytosol] <=> Diphosphate [cytosol] + trans,trans,cis-Geranylgeranyl diphosphate [cytosol]
   rate = dummy
   with dummy = 1 time
   KEGG R05555
156. R05556: 2 Isopentenyl diphosphate [cytosol] + trans,trans-Farnesyl diphosphate [cytosol] <=> 2 Diphosphate [cytosol] + Dehydrodolichol diphosphate [cytosol]
   rate = dummy
   with dummy = 1 time
   KEGG R05556
157. R00725: ITP [cytosol] + D-Glucose [cytosol] <=> IDP [cytosol] + D-Glucose 6-phosphate [cytosol]
   rate = dummy
   with dummy = 1 time
   KEGG R00725
158. R00724: ITP [cytosol] + Pyruvate [cytosol] <=> IDP [cytosol] + Phosphoenolpyruvate [cytosol]
   rate = dummy
   with dummy = 1 time
   KEGG R00724
159. R00720: ITP [cytosol] + H2O [cytosol] <=> Diphosphate [cytosol] + IMP [cytosol] + 2 H+ [cytosol]
   rate = dummy
   with dummy = 1 time
   KEGG R00720
160. R00722: IDP [cytosol] + ATP [cytosol] <=> ITP [cytosol] + ADP [cytosol]
   rate = dummy
   with dummy = 1 time
   KEGG R00722
161. R06194: Lumirhodopsin [cytosol] <=> Metarhodopsin [cytosol]
   rate = dummy
   with dummy = 1 time
   KEGG R06194
162. R00647: Ascorbate [cytosol] <=> L-xylo-Hexulonolactone [cytosol]
   rate = dummy
   with dummy = 1 time
   KEGG R00647
163. R01070: beta-D-Fructose 1,6-bisphosphate [cytosol] + H+ [cytosol] <=> Glycerone phosphate [cytosol] + D-Glyceraldehyde 3-phosphate [cytosol]
   rate = dummy
   with dummy = 1 time
   KEGG R01070
164. R04951: R-S-Cysteinylglycine [cytosol] + H2O [cytosol] <=> Glycine [cytosol] + S-Substituted L-cysteine [cytosol] + 2 H+ [cytosol]
   rate = dummy
   with dummy = 1 time
   KEGG R04951
165. R02116: Carbonic acid [cytosol] + 7 Sterol [cytosol] + 12 H+ [cytosol] <=> 4 S)-2,3-Epoxysqualene [cytosol] + 6 H2O [cytosol]
   rate = dummy
   with dummy = 1 time
   KEGG R02116
166. R01177: Acetyl-CoA [cytosol] + Butanoyl-CoA [cytosol] <=> CoA [cytosol] + 3-Oxohexanoyl-CoA [cytosol]
   rate = dummy
   with dummy = 1 time
   KEGG R01177
167. R03805: S-Adenosyl-L-methionine [cytosol] + G(5')pppR-RNA [cytosol] <=> S-Adenosyl-L-homocysteine [cytosol] + m7G(5')pppR-RNA [cytosol]
   rate = dummy
   with dummy = 1 time
   KEGG R03805
168. R03552: Acetyl-CoA [cytosol] + Histone-L-lysine [cytosol] <=> CoA [cytosol] + Histone N6-acetyl-L-lysine [cytosol]
   rate = dummy
   with dummy = 1 time
   KEGG R03552
169. R00316: ATP [cytosol] + Acetate [cytosol] <=> Diphosphate [cytosol] + Acetyl adenylate [cytosol]
   rate = dummy
   with dummy = 1 time
   KEGG R00316
170. R05826: 16-Epivellosimine [cytosol] <=> Vellosimine [cytosol]
   rate = dummy
   with dummy = 1 time
   KEGG R05826
171. R02825: 5-Aminopentanoate [cytosol] + Lipoate [cytosol] <=> D-Proline [cytosol] + Dihydrolipoate [cytosol]
   rate = dummy
   with dummy = 1 time
   KEGG R02825
172. R03361: ATP [cytosol] + 1-Phosphatidyl-D-myo-inositol [cytosol] <=> 1-Phosphatidyl-1D-myo-inositol 4-phosphate [cytosol] + ADP [cytosol]
   rate = dummy
   with dummy = 1 time
   KEGG R03361
173. R03362: ATP [cytosol] + 1-Phosphatidyl-D-myo-inositol [cytosol] <=> 1-Phosphatidyl-1D-myo-inositol 3-phosphate [cytosol] + ADP [cytosol]
   rate = dummy
   with dummy = 1 time
   KEGG R03362
174. R03992: Glycylpeptide [cytosol] + Tetradecanoyl-CoA [cytosol] <=> CoA [cytosol] + N-Tetradecanoylglycylpeptide [cytosol]
   rate = dummy
   with dummy = 1 time
   KEGG R03992
175. R03416: 1-Acyl-sn-glycero-3-phosphoethanolamine [cytosol] + H2O [cytosol] <=> sn-glycero-3-Phosphoethanolamine [cytosol] + Fatty acid [cytosol] + 2 H+ [cytosol]
   rate = dummy
   with dummy = 1 time
   KEGG R03416
176. R03417: H2O [cytosol] + 2-Acyl-sn-glycero-3-phosphoethanolamine [cytosol] <=> sn-glycero-3-Phosphoethanolamine [cytosol] + 2 H+ [cytosol] + Fatty acid [cytosol]
   rate = dummy
   with dummy = 1 time
   KEGG R03417
177. R03166: Hydroxymethylbilane [cytosol] + 2 H+ [cytosol] <=> Uroporphyrinogen I [cytosol] + H2O [cytosol]
   rate = dummy
   with dummy = 1 time
   KEGG R03166
178. R08020: Oxygen [cytosol] + 4 4-Hydroxylamino-2,6-dinitrotoluene [cytosol] + 8 H+ [cytosol] <=> 2 2,2',6,6'-Tetranitro-4,4'-azoxytoluene [cytosol] + 4 H2O [cytosol]
   rate = dummy
   with dummy = 1 time
   KEGG R08020
179. R00127: ATP [cytosol] + AMP [cytosol] <=> 2 ADP [cytosol]
   rate = dummy
   with dummy = 1 time
   KEGG R00127
180. R00829: Succinyl-CoA [cytosol] + Acetyl-CoA [cytosol] <=> CoA [cytosol] + 3-Oxoadipyl-CoA [cytosol]
   rate = dummy
   with dummy = 1 time
   KEGG R00829
181. R07073: Bromobenzene-3,4-oxide [cytosol] <=> 4-Bromophenol [cytosol]
   rate = dummy
   with dummy = 1 time
   KEGG R07073
182. R07076: 4-Bromophenol-2,3-epoxide [cytosol] <=> 4-Bromocatechol [cytosol]
   rate = dummy
   with dummy = 1 time
   KEGG R07076
183. R01518: 2-Phospho-D-glycerate [cytosol] <=> 3-Phospho-D-glycerate [cytosol]
   rate = dummy
   with dummy = 1 time
   KEGG R01518
184. R02736: NADP+ [cytosol] + beta-D-Glucose 6-phosphate [cytosol] <=> D-Glucono-1,5-lactone 6-phosphate [cytosol] + NADPH [cytosol]
   rate = dummy
   with dummy = 1 time
   KEGG R02736
185. R02737: UDP-glucose [cytosol] + alpha-D-Glucose 6-phosphate [cytosol] <=> alpha,alpha'-Trehalose 6-phosphate [cytosol] + UDP [cytosol]
   rate = dummy
   with dummy = 1 time
   KEGG R02737
186. R01512: 3-Phospho-D-glycerate [cytosol] + ATP [cytosol] <=> 3-Phospho-D-glyceroyl phosphate [cytosol] + ADP [cytosol]
   rate = dummy
   with dummy = 1 time
   KEGG R01512
187. R02739: alpha-D-Glucose 6-phosphate [cytosol] <=> beta-D-Glucose 6-phosphate [cytosol]
   rate = dummy
   with dummy = 1 time
   KEGG R02739
188. R01516: H2O [cytosol] + 2,3-Bisphospho-D-glycerate [cytosol] <=> 3-Phospho-D-glycerate [cytosol] + 2 H+ [cytosol] + Orthophosphate [cytosol]
   rate = dummy
   with dummy = 1 time
   KEGG R01516
189. R01890: CTP [cytosol] + Choline phosphate [cytosol] <=> CDP-choline [cytosol] + Diphosphate [cytosol]
   rate = dummy
   with dummy = 1 time
   KEGG R01890
190. R02082: CoA [cytosol] + R)-Mevalonate [cytosol] + 2 NADP+ [cytosol] <=> 2 NADPH [cytosol] + S)-3-Hydroxy-3-methylglutaryl-CoA [cytosol]
   rate = dummy
   with dummy = 1 time
   KEGG R02082
191. R00265: CoA [cytosol] + 2-Oxoglutarate [cytosol] + NADP+ [cytosol] <=> CO2 [cytosol] + NADPH [cytosol] + Succinyl-CoA [cytosol]
   rate = dummy
   with dummy = 1 time
   KEGG R00265
192. R02241: CoA [cytosol] + Phosphatidate [cytosol] <=> 1-Acyl-sn-glycerol 3-phosphate [cytosol] + Acyl-CoA [cytosol]
   rate = dummy
   with dummy = 1 time
   KEGG R02241
193. R00858: Hydrogen sulfide [cytosol] + 3 NADP+ [cytosol] + 3 H2O [cytosol] <=> 8 H+ [cytosol] + 3 NADPH [cytosol] + Sulfite [cytosol]
   rate = dummy
   with dummy = 1 time
   KEGG R00858
194. R02245: R)-Mevalonate [cytosol] + ATP [cytosol] <=> R)-5-Phosphomevalonate [cytosol] + ADP [cytosol]
   rate = dummy
   with dummy = 1 time
   KEGG R02245
195. R00851: sn-Glycerol 3-phosphate [cytosol] + Acyl-CoA [cytosol] <=> 1-Acyl-sn-glycerol 3-phosphate [cytosol] + CoA [cytosol]
   rate = dummy
   with dummy = 1 time
   KEGG R00851
196. R08407: Acyl phosphate [cytosol] + D-Fructose [cytosol] <=> Carboxylate [cytosol] + D-Fructose 1-phosphate [cytosol]
   rate = dummy
   with dummy = 1 time
   KEGG R08407
197. R00857: Glycerophosphodiester [cytosol] + H2O [cytosol] <=> Alcohol [cytosol] + sn-Glycerol 3-phosphate [cytosol] + 2 H+ [cytosol]
   rate = dummy
   with dummy = 1 time
   KEGG R00857
198. R00917: beta-Alanine [cytosol] + NH3 [cytosol] + H+ [cytosol] <=> beta-Aminopropionitrile [cytosol] + 2 H2O [cytosol]
   rate = dummy
   with dummy = 1 time
   KEGG R00917
199. R00181: AMP [cytosol] + H2O [cytosol] + H+ [cytosol] <=> IMP [cytosol] + NH3 [cytosol]
   rate = dummy
   with dummy = 1 time
   KEGG R00181
200. R08375: Dehydrodolichol diphosphate [cytosol] <=> Dolichyl diphosphate [cytosol]
   rate = dummy
   with dummy = 1 time
   KEGG R08375
201. R08372: 1-Hydroxyalkyl-sn-glycerol [cytosol] + H+ [cytosol] <=> Glycerol [cytosol] + Aldehyde [cytosol]
   rate = dummy
   with dummy = 1 time
   KEGG R08372
202. R08279: Aldophosphamide [cytosol] + H+ [cytosol] <=> Phosphoramide mustard [cytosol] + Acrolein [cytosol]
   rate = dummy
   with dummy = 1 time
   KEGG R08279
203. R03938: S-Adenosyl-L-methionine [cytosol] + Histone-L-lysine [cytosol] <=> Histone N6-methyl-L-lysine [cytosol] + S-Adenosyl-L-homocysteine [cytosol]
   rate = dummy
   with dummy = 1 time
   KEGG R03938
204. R07679: Ascorbate [cytosol] + 2 Ferricytochrome c [cytosol] <=> Dehydroascorbate [cytosol] + 2 Ferrocytochrome c [cytosol]
   rate = dummy
   with dummy = 1 time
   KEGG R07679
205. R01206: Chitin [cytosol] + H2O [cytosol] <=> 2 A00001 [cytosol] + N-Acetyl-D-glucosamine [cytosol] + 2 H+ [cytosol]
   rate = dummy
   with dummy = 1 time
   KEGG R01206
206. R01209: 2,3-Dihydroxy-3-methylbutanoate [cytosol] + 2 H+ [cytosol] <=> 3-Methyl-2-oxobutanoic acid [cytosol] + H2O [cytosol]
   rate = dummy
   with dummy = 1 time
   KEGG R01209
207. R01964: D-Glucosamine [cytosol] + ITP [cytosol] <=> IDP [cytosol] + D-Glucosamine 6-phosphate [cytosol]
   rate = dummy
   with dummy = 1 time
   KEGG R01964
208. R01965: D-Glucosamine [cytosol] + dATP [cytosol] <=> D-Glucosamine 6-phosphate [cytosol] + dADP [cytosol]
   rate = dummy
   with dummy = 1 time
   KEGG R01965
209. R01961: D-Glucosamine [cytosol] + ATP [cytosol] <=> D-Glucosamine 6-phosphate [cytosol] + ADP [cytosol]
   rate = dummy
   with dummy = 1 time
   KEGG R01961
210. R06748: 2-Pyrroline-2-carboxyl-[pcp] [cytosol] <=> Pyrrole-2-carboxyl-[pcp] [cytosol]
   rate = dummy
   with dummy = 1 time
   KEGG R06748
211. R03665: tRNA(Val) [cytosol] + ATP [cytosol] + L-Valine [cytosol] <=> Diphosphate [cytosol] + AMP [cytosol] + L-Valyl-tRNA(Val) [cytosol]
   rate = dummy
   with dummy = 1 time
   KEGG R03665
212. R03664: Tryptophan [cytosol] + tRNA(Trp) [cytosol] + ATP [cytosol] <=> AMP [cytosol] + L-Tryptophanyl-tRNA(Trp) [cytosol] + Diphosphate [cytosol]
   rate = dummy
   with dummy = 1 time
   KEGG R03664
213. R03661: L-Proline [cytosol] + tRNA(Pro) [cytosol] + ATP [cytosol] <=> Diphosphate [cytosol] + AMP [cytosol] + L-Prolyl-tRNA(Pro) [cytosol]
   rate = dummy
   with dummy = 1 time
   KEGG R03661
214. R03660: L-Phenylalanine [cytosol] + tRNA(Phe) [cytosol] + ATP [cytosol] <=> L-Phenylalanyl-tRNA(Phe) [cytosol] + Diphosphate [cytosol] + AMP [cytosol]
   rate = dummy
   with dummy = 1 time
   KEGG R03660
215. R03663: tRNA(Thr) [cytosol] + ATP [cytosol] + L-Threonine [cytosol] <=> Diphosphate [cytosol] + AMP [cytosol] + L-Threonyl-tRNA(Thr) [cytosol]
   rate = dummy
   with dummy = 1 time
   KEGG R03663
216. R03662: tRNA(Ser) [cytosol] + L-Serine [cytosol] + ATP [cytosol] <=> Diphosphate [cytosol] + AMP [cytosol] + L-Seryl-tRNA(Ser) [cytosol]
   rate = dummy
   with dummy = 1 time
   KEGG R03662
217. R02017: Thioredoxin disulfide [cytosol] + H2O [cytosol] + dADP [cytosol] <=> Thioredoxin [cytosol] + 2 H+ [cytosol] + ADP [cytosol]
   rate = dummy
   with dummy = 1 time
   KEGG R02017
218. R02016: NADP+ [cytosol] + Thioredoxin [cytosol] <=> Thioredoxin disulfide [cytosol] + NADPH [cytosol]
   rate = dummy
   with dummy = 1 time
   KEGG R02016
219. R09254: L-Tyrosine [cytosol] + Pyruvate [cytosol] <=> 3-(4-Hydroxyphenyl)pyruvate [cytosol] + L-Alanine [cytosol]
   rate = dummy
   with dummy = 1 time
   KEGG R09254
220. R02019: dGDP [cytosol] + H2O [cytosol] + Thioredoxin disulfide [cytosol] <=> Thioredoxin [cytosol] + GDP [cytosol] + 2 H+ [cytosol]
   rate = dummy
   with dummy = 1 time
   KEGG R02019
221. R02018: Thioredoxin disulfide [cytosol] + H2O [cytosol] + dUDP [cytosol] <=> Thioredoxin [cytosol] + UDP [cytosol] + 2 H+ [cytosol]
   rate = dummy
   with dummy = 1 time
   KEGG R02018
222. R01800: CDP-diacylglycerol [cytosol] + L-Serine [cytosol] <=> CMP [cytosol] + Phosphatidylserine [cytosol]
   rate = dummy
   with dummy = 1 time
   KEGG R01800
223. R04929: ATP [cytosol] + Selenate [cytosol] <=> Diphosphate [cytosol] + Adenylylselenate [cytosol]
   rate = dummy
   with dummy = 1 time
   KEGG R04929
224. R06650: Tetrangomycin [cytosol] + 2 H+ [cytosol] <=> Tetrangulol [cytosol] + H2O [cytosol]
   rate = dummy
   with dummy = 1 time
   KEGG R06650
225. R07497: Fecosterol [cytosol] <=> Episterol [cytosol]
   rate = dummy
   with dummy = 1 time
   KEGG R07497
226. R04925: Carbonic acid [cytosol] + N-Monomethyl-2-aminoethylphosphonate [cytosol] + 6 H+ [cytosol] <=> N-Dimethyl-2-aminoethylphosphonate [cytosol] + 3 H2O [cytosol]
   rate = dummy
   with dummy = 1 time
   KEGG R04925
227. R06223: NADPH [cytosol] + 2 trans,trans-Farnesyl diphosphate [cytosol] <=> Squalene [cytosol] + 2 Diphosphate [cytosol] + NADP+ [cytosol]
   rate = dummy
   with dummy = 1 time
   KEGG R06223
228. R00130: ATP [cytosol] + Dephospho-CoA [cytosol] <=> CoA [cytosol] + ADP [cytosol]
   rate = dummy
   with dummy = 1 time
   KEGG R00130
229. R08976: C-132-Carboxypyropheophorbide a [cytosol] <=> Pyropheophorbide a [cytosol] + CO2 [cytosol]
   rate = dummy
   with dummy = 1 time
   KEGG R08976
230. R00139: 2'-Deoxy-5-hydroxymethylcytidine-5'-diphosphate [cytosol] + ATP [cytosol] <=> 2'-Deoxy-5-hydroxymethylcytidine-5'-triphosphate [cytosol] + ADP [cytosol]
   rate = dummy
   with dummy = 1 time
   KEGG R00139
231. R07316: Carbamate [cytosol] + 3 H+ [cytosol] <=> CO2 [cytosol] + NH3 [cytosol]
   rate = dummy
   with dummy = 1 time
   KEGG R07316
232. R03018: ATP [cytosol] + Pantothenate [cytosol] <=> D-4'-Phosphopantothenate [cytosol] + ADP [cytosol]
   rate = dummy
   with dummy = 1 time
   KEGG R03018
233. R07390: 2 Phosphatidylglycerol [cytosol] <=> Glycerol [cytosol] + Cardiolipin [cytosol]
   rate = dummy
   with dummy = 1 time
   KEGG R07390
234. R06861: Thiamin diphosphate [cytosol] + D-Xylulose 5-phosphate [cytosol] + H+ [cytosol] <=> alpha,beta-Dihydroxyethyl-TPP [cytosol] + D-Glyceraldehyde 3-phosphate [cytosol]
   rate = dummy
   with dummy = 1 time
   KEGG R06861
235. R06862: alpha,beta-Dihydroxyethyl-TPP [cytosol] + Formaldehyde [cytosol] <=> Thiamin diphosphate [cytosol] + Glycerone [cytosol] + 2 H+ [cytosol]
   rate = dummy
   with dummy = 1 time
   KEGG R06862
236. R06863: Thiamin diphosphate [cytosol] + Sedoheptulose 7-phosphate [cytosol] <=> D-Ribose 5-phosphate [cytosol] + alpha,beta-Dihydroxyethyl-TPP [cytosol]
   rate = dummy
   with dummy = 1 time
   KEGG R06863
237. R00769: D-Fructose 6-phosphate [cytosol] + UTP [cytosol] <=> D-Fructose 1,6-bisphosphate [cytosol] + UDP [cytosol]
   rate = dummy
   with dummy = 1 time
   KEGG R00769
238. R00768: D-Fructose 6-phosphate [cytosol] + L-Glutamine [cytosol] <=> L-Glutamate [cytosol] + D-Glucosamine 6-phosphate [cytosol]
   rate = dummy
   with dummy = 1 time
   KEGG R00768
239. R00444: 3 Nucleoside triphosphate [cytosol] + H2O [cytosol] <=> 3 Diphosphate [cytosol] + RNA [cytosol] + 2 H+ [cytosol]
   rate = dummy
   with dummy = 1 time
   KEGG R00444
240. R00449: 2 H+ [cytosol] + Oxygen [cytosol] + L-Lysine [cytosol] <=> CO2 [cytosol] + H2O [cytosol] + 5-Aminopentanamide [cytosol]
   rate = dummy
   with dummy = 1 time
   KEGG R00449
241. R06255: Oxygen [cytosol] + 2 L-Urobilinogen [cytosol] + 4 H+ [cytosol] <=> 2 L-Urobilin [cytosol] + 2 H2O [cytosol]
   rate = dummy
   with dummy = 1 time
   KEGG R06255
242. R06254: Oxygen [cytosol] + 2 I-Urobilinogen [cytosol] + 4 H+ [cytosol] <=> 2 Urobilin [cytosol] + 2 H2O [cytosol]
   rate = dummy
   with dummy = 1 time
   KEGG R06254
243. R01330: D-Mannose [cytosol] + dATP [cytosol] <=> D-Mannose 6-phosphate [cytosol] + dADP [cytosol]
   rate = dummy
   with dummy = 1 time
   KEGG R01330
244. R02868: D-Sorbitol [cytosol] + dATP [cytosol] <=> Sorbitol 6-phosphate [cytosol] + dADP [cytosol]
   rate = dummy
   with dummy = 1 time
   KEGG R02868
245. R01701: 3-Methyl-2-oxobutanoic acid [cytosol] + Enzyme N6-(lipoyl)lysine [cytosol] <=> CO2 [cytosol] + Dihydrolipoyllysine-residue (2-methylpropanoyl)transferase] [cytosol] (C15977)
   rate = dummy
   with dummy = 1 time
   KEGG R01701
246. R01702: 4-Methyl-2-oxopentanoate [cytosol] + Enzyme N6-(lipoyl)lysine [cytosol] <=> CO2 [cytosol] + Dihydrolipoyllysine-residue (2-methylpropanoyl)transferase] [cytosol] (C15975)
   rate = dummy
   with dummy = 1 time
   KEGG R01702
247. R02867: D-Sorbitol [cytosol] + ITP [cytosol] <=> Sorbitol 6-phosphate [cytosol] + IDP [cytosol]
   rate = dummy
   with dummy = 1 time
   KEGG R02867
248. R07953: Acetyl-CoA [cytosol] + 4Z,7Z,10Z,13Z,16Z)-Docosapentaenoyl-CoA [cytosol] <=> CoA [cytosol] + 6Z,9Z,12Z,15Z,18Z)-3-Oxotetracosapenta-6,9,12,15,18-enoyl-CoA [cytosol]
   rate = dummy
   with dummy = 1 time
   KEGG R07953
249. R07406: 2-Amino-3-oxo-4-phosphonooxybutyrate [cytosol] <=> 3-Amino-2-oxopropyl phosphate [cytosol] + CO2 [cytosol]
   rate = dummy
   with dummy = 1 time
   KEGG R07406
250. R04404: H2O [cytosol] + 1-Phosphatidyl-D-myo-inositol 4,5-bisphosphate [cytosol] <=> 1-Phosphatidyl-1D-myo-inositol 4-phosphate [cytosol] + 2 H+ [cytosol] + Orthophosphate [cytosol]
   rate = dummy
   with dummy = 1 time
   KEGG R04404
251. R07408: 4-Aminobutyraldehyde [cytosol] + H+ [cytosol] <=> 1-Pyrroline [cytosol] + H2O [cytosol]
   rate = dummy
   with dummy = 1 time
   KEGG R07408

This is Pitkanen2014 - Metabolic reconstruction of Encephalitozoon cuniculi using CoReCo (BioModels MODEL1302010030).

Organism: Encephalitozoon cuniculi
Publication: doi:10.1371/journal.pcbi.1003465
Annotated as: GO:0044237

Pitkanen2014 - Metabolic reconstruction of Encephalitozoon cuniculi using CoReCo
This model was reconstructed with the CoReCo method (Comparative ReConstruction of genome-scale metabolic networks) from protein sequence and phylogeny data.
This model is described in the article:
Comparative Genome-Scale Reconstruction of Gapless Metabolic Networks for Present and Ancestral Species
Esa Pitkänen, Paula Jouhten, Jian Hou, Muhammad Fahad Syed, Peter Blomberg, Jana Kludas, Merja Oja, Liisa Holm, Merja Penttilä, Juho Rousu, Mikko Arvas
PLoS Comput Biol. 2014 Feb 6;10(2):e1003465
Abstract:
We introduce a novel computational approach, CoReCo, for comparative metabolic reconstruction and provide genome-scale metabolic network models for 49 important fungal species. Leveraging on the exponential growth in sequenced genome availability, our method reconstructs genome-scale gapless metabolic networks simultaneously for a large number of species by integrating sequence data in a probabilistic framework. High reconstruction accuracy is demonstrated by comparisons to the well-curated Saccharomyces cerevisiae consensus model and large-scale knock-out experiments. Our comparative approach is particularly useful in scenarios where the quality of available sequence data is lacking, and when reconstructing evolutionary distant species. Moreover, the reconstructed networks are fully carbon mapped, allowing their use in 13C flux analysis. We demonstrate the functionality and usability of the reconstructed fungal models with computational steady-state biomass production experiment, as these fungi include some of the most important production organisms in industrial biotechnology. In contrast to many existing reconstruction techniques, only minimal manual effort is required before the reconstructed models are usable in flux balance experiments. CoReCo is available at http://esaskar.github.io/CoReCo/. (part 3 of 5)